Ortholog: serine protease snk
KEGG ortholog K29073
Symbol: SNK
EC: 3.4.21.-

Genes in model organisms:
Drosophila melanogaster (fruit fly): snk
